ELOVL3 (Very long chain fatty acid elongase 3, Q9HB03), Homo sapiens
============================================================

Lipid metabolism enzyme curated in SwissLipids (SLP:000000248). Curated reactions: 8.

- malonyl-CoA + eicosanoyl-CoA + H+ => CoA + 3-oxodocosanoyl-CoA + CO2 [RHEA:35328]
- hexadecanoyl-CoA + malonyl-CoA + H+ => CoA + CO2 + 3-oxooctadecanoyl-CoA [RHEA:35316]
- octadecanoyl-CoA + H+ + malonyl-CoA => 3-oxoeicosanoyl-CoA + CoA + CO2 [RHEA:35320]
- malonyl-CoA + H+ + (9Z)-octadecenoyl-CoA => CoA + CO2 + 3-oxo-(11Z)-eicosenoyl-CoA [RHEA:36512]
- H+ + (9Z,12Z)-octadecadienoyl-CoA + malonyl-CoA => 3-oxo-(11Z,14Z)-eicosadienoyl-CoA + CoA + CO2 [RHEA:36504]
- docosanoyl-CoA + malonyl-CoA + H+ => 3-oxotetracosanoyl-CoA + CoA + CO2 [RHEA:36508]
- (9Z,12Z,15Z)-octadecatrienoyl-CoA + malonyl-CoA + H+ => 3-oxo-(11Z,14Z,17Z)-eicosatrienoyl-CoA + CO2 + CoA [RHEA:36524]
- tetradecanoyl-CoA + malonyl-CoA + H+ => CoA + CO2 + 3-oxohexadecanoyl-CoA [RHEA:39168]